A drug

[Properties]
* Formula: C21H28N4O3. H2SO4. H2O
* Exact mass: 500.1941
* Mol weight: 500.57

[Efficacy]
* Cardiotonic, Phosphodiesterase inhibitor

[Targets]
* PDE3

[Pathways of the targets]
* Purine metabolism (hsa00230)
* cGMP-PKG signaling pathway (hsa04022)
* cAMP signaling pathway (hsa04024)
* Apelin signaling pathway (hsa04371)

[Class]
* Cardiovascular agent
* DG01507  Phosphodiesterase III inhibitor

The drug described above: Lixazinone sulfate (USAN)
KEGG drug D04751

[Classification]
* Drug groups > Cardiovascular agent > DG01507  Phosphodiesterase III inhibitor
* Target-based classification of drugs > Enzymes > Hydrolases (EC3) > Phosphodiesterases > PDE3

[Cross-references]
* CAS: 101626-67-9
* PubChem: 47206570
* LigandBox: D04751
